Chloroethane (cpd19514) in ModelSEED biochemistry

formula C2H5Cl, charge 0, mass 64.0; SMILES CCCl; InChIKey HRYZWHHZPQKTII-UHFFFAOYSA-N

Synonyms: Ethyl chloride

KEGG C18248

Consumed in:
- Cl- + Chloroethane => H+ + 1,1-Dichloroethane (rxn16017, EC 1.97.1.-)
- Chloroethane => Acetaldehyde (rxn16018, EC 1.13.12.-)
- O2 + AH2 + Chloroethane <=> H2O + Acetaldehyde + Cl- + A (rxn39931)